EC 2.7.7.31: DNA nucleotidylexotransferase (BRENDA) (part 3 of 3)
Reaction: a 2'-deoxyribonucleoside 5'-triphosphate + DNAn = diphosphate + DNAn+1

Barthel, S.; Palluk, S.; Hillson, N.J.; Keasling, J.D.; Arlow, D.H. Enhancing terminal deoxynucleotidyl transferase activity on substrates with 3 terminal structures for enzymatic de novo DNA Synthesis (2020), Genes (Basel), 11, 102 .
Organisms: Mus musculus
Protein: Dntt (P09838)
Natural substrates and products: a 2'-deoxyribonucleoside 5'-triphosphate + DNAn -> diphosphate + DNAn+1
Substrates and products: 2',3'-dideoxyadenosine 5'-triphosphate + 5'-FAM labelled oligonucleotide -> diphosphate + ?; 2',3'-dideoxycytosine 5'-triphosphate + 5'-FAM labelled oligonucleotide -> diphosphate + ?; 2',3'-dideoxyguanosine 5'-triphosphate + 5'-FAM labelled oligonucleotide -> diphosphate + ?; 2',3'-dideoxythymidine 5'-triphosphate + 5'-FAM labelled oligonucleotide -> diphosphate + ?; the wild type enzyme substantially reduces activity on primers with 3' terminal structure (hairpins)
Metals and ions: Co2+ (0.25 mM used in assay conditions); Mg2+ (10 mM used in assay conditions)
Cloning: expressed in Escherichia coli BL21(DE3) cells
Purification: Ni-NTA agarose resin column chromatography
Names used: TdT; terminal deoxynucleotidyl transferase

Deshpande, S.; Yang, Y.; Chilkoti, A.; Zauscher, S. Enzymatic synthesis and modification of high molecular weight DNA using terminal deoxynucleotidyl transferase (2019), Methods Enzymol., 627, 163-188 .
Organisms: Mus musculus
Protein: Dntt (P09838)
Natural substrates and products: a 2'-deoxyribonucleoside 5'-triphosphate + single stranded DNAn -> diphosphate + single stranded DNAn+1
Substrates and products: B-dUTP + (Cy5-dT10)poly(dTTP) -> diphosphate + (Cy5-dT10)poly(dTTP)(B-dUTP); dTTP + Cy5-dT10 -> diphosphate + (Cy5-dT10)poly(dTTP)
Metals and ions: Co2+ (used in assay conditions); the enzyme can utilize several different metal ions including Mg2+, Co2+, Mn2+ and Zn2+, though its preference for nucleotide incorporation depends on the metal ion used. For example, when the buffer is supplemented with Mg2+, the purine nucleotide incorporation rate is 10fold higher than that of pyrimidines. When the buffer is supplemented with Co2+, the pyrimidine nucleotide incorporation rate is higher. Supplementing Mg2+ with sub-millimolar concentrations of Zn2+ increases the enzyme activity 2-4fold
Subunits: x * 58000, SDS-PAGE
Names used: TdT; terminal deoxynucleotidyl transferase

Zhou, F.; Cui, X.; Shang, A.; Lian, J.; Yang, L.; Jin, Y.; Li, B. Fluorometric determination of the activity and inhibition of terminal deoxynucleotidyl transferase via in-situ formation of copper nanoclusters using enzymatically generated DNA as template (2017), Microchim. Acta, 184, 773-779 .
Organisms: Homo sapiens
Natural substrates and products: a 2'-deoxyribonucleoside 5'-triphosphate + single stranded DNAn -> diphosphate + single stranded DNAn+1 (the enzyme catalyzes the elongation of a DNA with the length of three or more nucleotides by the isothermal and repetitive addition of deoxyribonucleotides to the 3'-OH terminus of DNA molecules)
Substrates and products: dATP + DNAn -> diphosphate + DNAn+1; dTTP + DNAn -> diphosphate + DNAn+1
Metals and ions: Mg2+ (40 mM used in assay conditions)
Inhibitors (-): aurintricarboxylic acid; diphosphate
IC50: 0.00053 mM for aurintricarboxylic acid (at pH 7.2 and 37°C); 1.27 mM for diphosphate (at pH 7.2 and 37°C)
Source tissue: acute lymphoblastic leukemia cell; lymphocyte
Thermal stability: 75 °C (the enzyme is inactivated after heating to 75°C for 10 min)
Names used: TdT; terminal deoxynucleotidyl transferase

Tauraite, D.; Jakubovska, J.; Dabuzinskaite, J.; Bratchikov, M.; Meskys, R. Modified nucleotides as substrates of terminal deoxynucleotidyl transferase (2017), Molecules, 22, 672 .
Organisms: Bos taurus
Protein: DNTT (P06526)
Natural substrates and products: a 2'-deoxyribonucleoside 5'-triphosphate + DNAn -> diphosphate + DNAn+1
Substrates and products: 2-pyridone-2'-deoxyriboside triphosphate + 5'-TAATACGACTCACTATAGGGAGA-3' -> diphosphate + ?; 4-bromo-2-pyridone-2'-deoxyriboside triphosphate + 5'-TAATACGACTCACTATAGGGAGA-3' -> diphosphate + ?; 4-chloro-2-pyridone-2'-deoxyriboside triphosphate + 5'-TAATACGACTCACTATAGGGAGA-3' -> diphosphate + ?; 4-hydroxy-2-pyridone-2'-deoxyriboside triphosphate + 5'-TAATACGACTCACTATAGGGAGA-3' -> diphosphate + ?; 4-thio-2'-deoxyuridine triphosphate + 5'-TAATACGACTCACTATAGGGAGA-3' -> diphosphate + ?; 5-carboxy-2'-deoxyuridine triphosphate + 5'-TAATACGACTCACTATAGGGAGA-3' -> diphosphate + ?; 5-cyano-2'-deoxyuridine triphosphate + 5'-TAATACGACTCACTATAGGGAGA-3' -> diphosphate + ?; N4-amino-2'-deoxycytidine triphosphate + 5'-TAATACGACTCACTATAGGGAGA-3' -> diphosphate + ?
Metals and ions: Co2+ (maximum activity in the presence of 1 mM Co2+); Mg2+ (activates)
Subunits: x * 45000-47000, SDS-PAGE
Names used: TdT; terminal deoxynucleotidyl transferase

Wang, Y.; Liu, J.; Zhou, H. Visual detection of cucumber green mottle mosaic virus based on terminal deoxynucleotidyl transferase coupled with DNAzymes amplification (2019), Sensors, 19, 1298 .
Organisms: Bos taurus
Protein: DNTT (P06526)
Natural substrates and products: a 2'-deoxyribonucleoside 5'-triphosphate + DNAn -> diphosphate + DNAn+1
Substrates and products: dCTP + DNAn -> diphosphate + DNAn+1
Metals and ions: Co2+ (0.25 mM used in assay conditions)
Names used: TdT; terminal deoxynucleotiyl transferase